IGLV2-14: pathway-derived functional interactions
Reactome functional interaction network. Organism: Homo sapiens.

IGLV2-14 acts on [catalysis, same complex, shared input] VAV2, VAV3.
IGLV2-14 acts on [catalysis] C2, C4A, C4B, GAB2, GRAP2, ITK, LAT, LAT2, LCP2, PRKCQ, RAC1, SHC1, TEC.
IGLV2-14 acts on and is acted on by [activation, catalysis, same complex, shared input] C1QA, C1QB, C1QC.
IGLV2-14 acts on and is acted on by [catalysis, same complex, shared input] BLNK, BTK, CD247, CD3G, CD79A, CD79B, FCGR1A, FCGR2A, FCGR3A, GRB2, IGHD, IGHG1, IGHG2, IGHG3, IGHG4, IGHM, IGHV, IGHV1-2, IGHV1-46, IGHV1-69, IGHV2-5, IGHV2-70, IGHV3-11, IGHV3-13, IGHV3-23, IGHV3-30, IGHV3-33, IGHV3-48, IGHV3-53, IGHV3-7, IGHV3-9, IGHV4-34, IGHV4-39, IGHV4-59, IGHV7-81, IGLC1, IGLC2, IGLC3, IGLC6, IGLC7, NCK1, PLCG1, PLCG2, SH3KBP1, SOS1, VAV1.
IGLV2-14 acts on and is acted on by [catalysis, shared input] IGKC, IGKV1-12, IGKV1-16, IGKV1-17, IGKV1-33, IGKV1-39, IGKV1-5, IGKV1D-12, IGKV1D-16, IGKV2-29, IGKV2-30, IGKV2D-28, IGKV2D-30, IGKV2D-40, IGKV3-11, IGKV3-15, IGKV3-20, IGKV3D-20, IGKV4-1, IGKV5-2, IGLV, IGLV1-40, IGLV1-44, IGLV1-47, IGLV1-51, IGLV2-11, IGLV2-23, IGLV2-8, IGLV3-1, IGLV3-19, IGLV3-21, IGLV3-25, IGLV3-27, IGLV6-57, IGLV7-43, V1-11, V1-13, V1-16, V1-20, V1-3, V1-5, V1-7, V1-9, V2-11, V2-15, V2-17, V2-19, V2-8, V3-2, V3-3, V3-4, V4-1, V4-2, V4-6, V5-1, V5-4, V5-6.
IGLV2-14 inhibits (-) and is acted on by [catalysis, inhibition, same complex] LYN.
IGLV2-14 inhibits (-) and is acted on by [catalysis, inhibition] BLK, FYN.
IGLV2-14 is acted on by [activation] CRP.
IGLV2-14 is acted on by [catalysis, inhibition, same complex, shared input] SYK.
IGLV2-14 is acted on by [catalysis] FGR, HCK, SRC, YES1.
IGLV2-14 is functionally linked, without direction, to [same complex, same reaction, shared input] CD22, PTPN6.
IGLV2-14 is functionally linked, without direction, to [same complex, shared input] CRK, DOCK1, ELMO1, ELMO2, FCAMR, FCER1A, FCER1G, FCGR2B, MS4A2, PIK3CA, PIK3CB, PIK3R1, PIK3R2, SERPING1.
IGLV2-14 is functionally linked, without direction, to [same complex] AMBP, C1R, C1S, IGHA1, IGHA2, IGHE, JCHAIN.
IGLV2-14 is functionally linked, without direction, to [shared input] ACTR2, ACTR3, ARPC1A, ARPC1B, ARPC2, ARPC3, ARPC4, ARPC5, MYH2, MYO1C.